calsequestrin 2
KEGG ortholog K23445
Symbol: CASQ2

Pathways
Calcium signaling pathway (map04020)
Cardiac muscle contraction (map04260)

Diseases
Catecholaminergic polymorphic ventricular tachycardia (H01019)

Genes in model organisms
Homo sapiens (human): CASQ2
Mus musculus (house mouse): Casq2
Rattus norvegicus (rat): Casq2
Danio rerio (zebrafish): casq2

References
Kim E et al. Characterization of human cardiac calsequestrin and its deleterious mutants. J Mol Biol 373:1047-57 (2007) doi:10.1016/j.jmb.2007.08.055
